Organism: Homo sapiens

Regulation collected from pathway and interaction resources:
AR (Androgen receptor) regulates transcription of [this gene product] [HTRIdb; PMID 20610535]
5957 acts on [this gene product] [Guide2Pharma; PMID 12815166]
6022 acts on [this gene product] [Guide2Pharma; PMID 12815166]

Intercellular roles and location: cell surface, extracellular, intracellular, plasma membrane, plasma membrane transmembrane, receptor, transmembrane

Target: P2RY13
Identifier: Q9BPV8
Protein name: P2Y purinoceptor 13